coproporphyrinogen:oxygen oxidoreductase (decarboxylating)
KEGG reaction R03220

[Equation]
Coproporphyrinogen III + Oxygen <=> Protoporphyrinogen IX + 2 CO2 + 2 H2O

[Compounds]
  H2O (C00001, H2O)
  Oxygen (C00007, O2)
  CO2 (C00011, CO2)
  Protoporphyrinogen IX (C01079, C34H40N4O4)
  Coproporphyrinogen III (C03263, C36H44N4O8)

[Substrate-product pairs]
  Protoporphyrinogen IX / Coproporphyrinogen III (RC00884)

[Pathways]
  Porphyrin metabolism (map00860)
  Metabolic pathways (map01100)
  Biosynthesis of secondary metabolites (map01110)
  Biosynthesis of cofactors (map01240)

[Modules]
  Heme biosynthesis, plants and bacteria, glutamate => heme (M00121)
  Heme biosynthesis, animals and fungi, glycine => heme (M00868)

[Enzymes]
  coproporphyrinogen oxidase (EC 1.3.3.3)

[Orthologs]
  coproporphyrinogen III oxidase (CPOX, hemF, K00228): human CPOX; budding yeast HEM13; Arabidopsis LIN2, hemf2; E. coli hemF

[Comment]
  multi-step reaction

[Cross-references]
  RHEA: 18260
